# PJA1 (praja ring finger ubiquitin ligase 1)

Organism: Homo sapiens
Source: UbiBrowser, known E3 ligase substrates

E3 family: RING

Substrates (7):
- EZH2 (enhancer of zeste 2 polycomb repressive complex 2 subunit): PRAJA1 is a ubiquitin ligase for the polycomb repressive complex 2 proteins.; PMID 21513699
- SUZ12 (SUZ12 polycomb repressive complex 2 subunit): PMID 21513699
- TARDBP (TAR DNA binding protein): These results indicate that PJA1 is one of the principal E3 ubiquitin ligases for TDP-43 to counteract its aggregation propensity and could be a potential therapeutic target for ALS and FTLD.; PMID 32686212
- SMAD3 (SMAD family member 3): PMID 22199232
- ELF1 (E74 like ETS transcription factor 1): PMID 22199232
- MAGED1 (MAGE family member D1): Ubiquitinates MAGED1 antigen leading to its subsequent degradation by proteosome (By similarity)
- FOXR2 (forkhead box R2): This current study found that E3 ligase PJA1 regulates ubiquitin-mediated degradation of FOXR2 and predicts good outcome of patients with LAC; PMID 33839405
